EC 1.2.1.15: malonate-semialdehyde dehydrogenase

Reaction catalysed:
- 3-oxopropanoate + NADP(+) + H2O = malonate + NADPH + 2 H(+)
- 3-oxopropanoate + NAD(+) + H2O = malonate + NADH + 2 H(+)
Class: Oxidoreductases (EC 1.-.-.-) > Acting on the aldehyde or oxo group of donors (EC 1.2.-.-) > With NAD(+) or NADP(+) as acceptor (EC 1.2.1.-)
Rhea reactions: 3-oxopropanoate + NADP(+) + H2O = malonate + NADPH + 2 H(+) (RHEA:20041); 3-oxopropanoate + NAD(+) + H2O = malonate + NADH + 2 H(+) (RHEA:20045)
